Candidate Homo sapiens genes, from OCR of the figure and alias matching: DECR1, GAPDH, GAPDHP44, IDH1, IDH2, CYP2B6

Caption: Central metabolic regulation of white-rot fungi in lignin degradation. During degradation of lignin and lignin-derived aromatics, production of isocitrate dehydrogenase (IDH) and α-ketoglutarate dehydrogenase (ODH) significantly increases, resulting in a shift in metabolic flux from a short-cut tricarboxylic acid (TCA)/glyoxylate bicycle system (magenta) to the classical TCA cycle (cyan), which activates the haem biosynthetic pathway by providing succinyl-CoA for effective production of haem enzymes. In contrast, excessive haem production directly inhibits citrate synthase (PcCS) and glyceraldehyde 3-phosphate dehydrogenase (PcGAPDH), thereby regulating haem synthesis, ATP synthesis, flux of the TCA cycle, and NADPH production. Through this metabolic regulation, effective production of haem enzymes, including lignin and manganese peroxidases and cytochrome P450s, takes place. This figure was generated using BioRender (https://biorender.com/)
Paper: Metabolic mechanism of lignin-derived aromatics in white-rot fungi. Hiroyuki Kato, et al. Appl Microbiol Biotechnol. 2024 Dec 11;108(1). PMC11634970, F3
Pathway figure: Central metabolic regulation of white-rot fungi in lignin degradation
